One subsystem of OptFlux repository model iSR432, a genome-scale metabolic model of an organism that the file does not name: 6 reactions.

- ala-B + ATP C10H12N5O13P3 + (R)-Pantoate => AMP C10H12N5O7P + H+ + (R)-Pantothenate + Diphosphate in the cytosol. pantothenatesynthase (EC 6.3.2.1), no gene assigned.
- ATP C10H12N5O13P3 + (R)-Pantothenate => D-4'-Phosphopantothenate + ADP C10H12N5O10P2 + H+ in the cytosol. pantothenatekinase (EC 2.7.1.33), no gene assigned.
- D-4'-Phosphopantothenate + ATP C10H12N5O13P3 + cys-L => N-((R)-4-Phosphopantothenoyl)-L-cysteine + AMP C10H12N5O7P + H+ + Diphosphate in the cytosol. phosphopantothenate-cysteineligase (EC 6.3.2.5), no gene assigned.
- N-((R)-4-Phosphopantothenoyl)-L-cysteine + H+ => CO2 + Pantetheine 4'-phosphate in the cytosol. phosphopantothenoylcysteinedecarboxylase (EC 4.1.1.36), no gene assigned.
- ATP C10H12N5O13P3 + H+ + Pantetheine 4'-phosphate => Dephospho-CoA + Diphosphate in the cytosol. pantetheine-phosphateadenylyltransferase (EC 2.7.7.3), no gene assigned.
- ATP C10H12N5O13P3 + Dephospho-CoA => ADP C10H12N5O10P2 + CoA + H+ in the cytosol. dephospho-CoAkinase (EC 2.7.1.24), no gene assigned.

Subsystem: coenzyme a biosynthesis